Left side:
- L-methionine [L-methionine zwitterion]: CHEBI:57844; formula C5H11NO2S, charge 0; SMILES CSCC[C@H]([NH3+])C(=O)[O-]
- O2 [dioxygen]: CHEBI:15379; formula O2, charge 0; SMILES O=O
- H2O [water]: CHEBI:15377; formula H2O, charge 0; SMILES O
Right side:
- 4-methylsulfanyl-2-oxobutanoate [4-methylthio-2-oxobutanoate]: CHEBI:16723; formula C5H7O3S, charge -1; SMILES CSCCC(=O)C(=O)[O-]
- H2O2 [hydrogen peroxide]: CHEBI:16240; formula H2O2, charge 0; SMILES OO
- NH4(+) [ammonium]: CHEBI:28938; formula H4N, charge 1; SMILES [NH4+]
Reaction SMILES (left to right): CSCC[C@H]([NH3+])C(=O)[O-].O=O.[H]O[H]>>CSCCC(=O)C(=O)[O-].[H]OO[H].[H][N+]([H])([H])[H]
Status: approved, chemically balanced.

Enzymes curated in Swiss-Prot (27 proteins, 23 organisms):
- Agkistrodon laticinctus (Broad-banded copperhead) (Agkistrodon contortrix laticinctus): L-amino-acid oxidase (P0CC16; experimental; PMID:10441379)
- Bothrops alternatus (Urutu) (Rhinocerophis alternatus): L-amino-acid oxidase (P0DI86; experimental; PMID:15142548)
- Bothrops atrox (Barba amarilla) (Fer-de-lance): L-amino-acid oxidase (P0CC17; experimental; PMID:18804547)
- Bothrops jararaca (Jararaca) (Bothrops jajaraca): L-amino-acid oxidase (P0DI88; experimental; PMID:18346051, PMID:19101583)
- Bothrops jararacussu (Jararacussu): L-amino-acid oxidase BjussuLAAO-II (P0DV78; experimental; PMID:30534149); L-amino-acid oxidase BjussuLAAO-I (Q6TGQ9; experimental; PMID:22490662)
- Bothrops leucurus (Whitetail lancehead): L-amino-acid oxidase (P0DI89; experimental; PMID:21539897)
- Bothrops moojeni (Lance-headed viper) (Caissaca): L-amino-acid oxidase BmooLAAO-I (Q6TGQ8; experimental; PMID:17320169, PMID:30534149)
- Bothrops pauloensis (Neuwied's lancehead) (Bothrops neuwiedi pauloensis): L-amino-acid oxidase (B5AR80; experimental; PMID:19135502)
- Bothrops pirajai (Piraja's lancehead): L-amino-acid oxidase (P0C2D1; experimental; PMID:16809041)
- Bungarus fasciatus (Banded krait) (Pseudoboa fasciata): L-amino-acid oxidase (A8QL52; experimental; PMID:19393676)
- Calloselasma rhodostoma (Malayan pit viper) (Agkistrodon rhodostoma): L-amino-acid oxidase (P81382; experimental; PMID:8080286)
- Cerastes cerastes (Horned desert viper): L-amino acid oxidase (P0DQH9; experimental; PMID:30647580); L-amino acid oxidase (X2JCV5; experimental; PMID:25009089)
- Crotalus adamanteus (Eastern diamondback rattlesnake): L-amino-acid oxidase (O93364; experimental; PMID:6067195)
- Crotalus durissus terrificus (South American rattlesnake): L-amino acid oxidase bordonein-L (C0HJE7; experimental; PMID:31078582)
- Daboia russelii (Russel's viper) (Vipera russelii): L-amino-acid oxidase (G8XQX1; experimental; PMID:21802487); L-amino-acid oxidase L2 (P0DI90; experimental; PMID:18384385); L-amino-acid oxidase L1 (P86535; experimental; PMID:18384385)
- Hebeloma cylindrosporum: L-amino-acid oxidase 4 (S4S6Z0; physiological direction left-to-right; experimental; PMID:30631897, PMID:32852125, PMID:39152524)
- Lachesis muta (South American bushmaster): L-amino acid oxidase Lm29 (J7H670; experimental; PMID:22963728)
- Macrovipera lebetinus (Levantine viper) (Vipera lebetina): L-amino-acid oxidase (P81375; experimental; PMID:16828829)
- Naja kaouthia (Monocled cobra) (Naja siamensis): L-amino-acid oxidase (P0C2D4; experimental; PMID:1612186)
- Naja oxiana (Central Asian cobra) (Oxus cobra): L-amino-acid oxidase (P0DI91; experimental; PMID:18294891)
- Ophiophagus hannah (King cobra) (Naja hannah): L-amino-acid oxidase (P81383; experimental; PMID:2044840)
- Rhodococcus opacus (Nocardia opaca): L-amino acid oxidase (Q8VPD4; experimental)
- Vipera berus berus (Common viper): L-amino-acid oxidase (P0C2D7; experimental; PMID:16574513)

Literature: PMID:39142977, PMID:39152524, PMID:24738050, PMID:18504575, PMID:22490662

These participants make up RHEA:61236: L-methionine + O2 + H2O = 4-methylsulfanyl-2-oxobutanoate + H2O2 + NH4(+)
Gene Ontology function: GO:0001716 L-amino-acid oxidase activity
Cross-references: KEGG R00648
Specific form of: an L-alpha-amino acid + O2 + H2O = a 2-oxocarboxylate + H2O2 + NH4(+) (RHEA:13781)
